Reaction: H2O + 2-Hydroxy-6-ketononatrienedioate <-> Fumarate + 2-Hydroxy-2,4-pentadienoate (SABIO-RK)
Pathways: Degradation of aromatic compounds; Metabolic pathways; Microbial metabolism in diverse environments; Phenylalanine metabolism
KEGG Reaction: R06789